Organism: Bacillus halodurans C-125
Source: RegPrecise 3
Regulator type: RNA regulatory element
Size: 2 genes in 1 operons
Method: comparative genomics reconstruction; positions are relative to the first gene's start codon

Regulated operons:
Operon glyQ-glyS
  Element: TCAATGCTATGACGG... at -326 (score 100.6)
  glyQ (BH1370): Glycyl-tRNA synthetase alpha chain (EC 6.1.1.14)
  glyS (BH1371): Glycyl-tRNA synthetase beta chain (EC 6.1.1.14)

Regulon: T-box(Gly) regulon
Biological process: Amino acid metabolism
Effector: Gly-tRNA
Regulator family: RF00230
Regulog: T-box(Gly) - Bacillales
